Organism: Cicer arietinum (Chickpea) (Garbanzo)

Member: Chalcone synthase 1, gene CHS1, UniProt Q9SML4, EC 2.3.1.74
  (E)-4-coumaroyl-CoA + 3 malonyl-CoA + 3 H(+) = 2',4,4',6'-tetrahydroxychalcone + 3 CO2 + 4 CoA [RHEA:11128]
  Function: The primary product of this enzyme is 4,2',4',6'-tetrahydroxychalcone (also termed naringenin-chalcone or chalcone) which can under specific conditions spontaneously isomerize into naringenin.

Pathway: flavonoid biosynthesis (secondary metabolite biosynthesis) in Cicer arietinum (Chickpea) (Garbanzo).
